Data on one enzyme class from the literature (BRENDA)
Natural substrates and products in Rattus norvegicus: enzyme is probably involved in the acylation of endogenous myelin proteolipid protein [Bizzozero 1987]; palmitoyl-CoA + myelin proteolipid protein -> CoA + myelin proteolipid O-palmitoylprotein [Bizzozero 1987]
Substrates and products in Rattus norvegicus: myristoyl-CoA + myelin proteolipid protein -> CoA + myelin proteolipid O-myristoylprotein (low activity) [Bizzozero 1987]; oleoyl-CoA + myelin proteolipid protein -> CoA + myelin proteolipid O-oleoylprotein [Bizzozero 1987]; stearoyl-CoA + myelin proteolipid protein -> CoA + myelin proteolipid O-stearoylprotein [Bizzozero 1987]
Metals and ions in Rattus norvegicus: MgCl2 (2 mM, stimulates) [Bizzozero 1987]; MnCl2 (stimulates) [Bizzozero 1987]; NaF (slight stimulation) [Bizzozero 1987]
Activators (+) in Rattus norvegicus: dithiothreitol (1 mM, slightly stimulates) [Bizzozero 1987]; Nonidet P-40 (stimulates at 0.05%) [Bizzozero 1987]; octyl glucoside (slight stimulation) [Bizzozero 1987]; sodium deoxycholate (stimulates at 0.5%) [Bizzozero 1987]; Triton X-100 (0.1%, stimulates) [Bizzozero 1987]; Tween 20 (0.05%, slight stimulation) [Bizzozero 1987]
Inhibitors (-) in Rattus norvegicus: Sodium dodecyl sulfate (at concentration 0.5%: 92% loss of activity) [Bizzozero 1987]; Tween 20 (inhibits slightly at 0.5%) [Bizzozero 1987]
KM in Rattus norvegicus: 0.041 mM for palmitoyl-CoA [Bizzozero 1987]; 0.046 mM for oleoyl-CoA [Bizzozero 1987]; 0.05 mM for stearoyl-CoA [Bizzozero 1987]; 0.219 mM for myristoyl-CoA [Bizzozero 1987]
Source tissue in Rattus norvegicus: brain myelin (labeled product also found in vitro in brain tissue slices) [Bizzozero 1987]
pH optimum in Rattus norvegicus: 7.5 [Bizzozero 1987]
pH range in Rattus norvegicus: 6-8 (25% of maximal activity at pH 6, 90% of maximal activity at pH 8) [Bizzozero 1987]
Temperature optimum in Rattus norvegicus: 37 °C (assay at) [Bizzozero 1987]
Temperature range in Rattus norvegicus: 10-50 °C (45% of maximal acticity at 10°C, 75% of maximal activity at 50°C) [Bizzozero 1987]
Thermal stability in Rattus norvegicus: 75 °C (5 min, complete loss of activity) [Bizzozero 1987]
Storage in Rattus norvegicus: freezing and thawing causes marked decrease in activity [Bizzozero 1987]
Purification in Rattus norvegicus: partial [Bizzozero 1987]

Enzyme: EC 2.3.1.100: [myelin-proteolipid] O-palmitoyltransferase.
Synonyms: Acyl-protein synthetase, myelin PLP acyltransferase, synthetase, acyl protein
Protein in Rattus norvegicus: studied in [Bizzozero 1987]

References:
[Bizzozero 1987] Bizzozero, O.A.; McGarry, J.F.; Lees, M.B. Acylation of endogenous myelin proteolipid protein with different acyl-CoAs (1987), J. Biol. Chem., 262, 2138-2145.